EC 3.4.24.58: russellysin (BRENDA)
Reaction: Specifically activates several components of the blood clotting system, including coagulation factor X, coagulation factor IX and protein C by cleavage of -Arg-/- bonds. Has no action on insulin B chain
Class: Hydrolases > Acting on peptide bonds (peptidases) > Metalloendopeptidases
Synonyms: Russell's viper venom factor X activator, RVV-X, Blood-coagulation factor X activating enzyme, Metalloproteinase RVV-x, Proteinase, Vipera russelli, Russell's viper blood coagulation factor X activator, EC 3.4.21.23, Russell`s viper venom coagulation factor X-activating enzyme, RVV-X, Russell’s viper venom factor X activator, snake venom protease, Russell's Viper venom factor X activator

Furie, B.C.; Furie, B. Coagulant protein of Russells viper venom (1976), Methods Enzymol., 45, 191-205.
Organisms: Daboia russelii
Substrates and products: Factor X + H2O -> A small activation fragment + a large activation fragment (activation by proteolytic cleavage of an Arg-Ile bond on the heavy chain of factor X which yields a small activation fragment with a molecular weight of 11000 and a large activation fragment (containing the active site serine) with a molecular weight of 44000; product: small activation fragment with a molecular weight of 11000 and a large activation fragment (containing the active site serine) with a molecular weight of 44000); no hydrolysis of: L-Phe-L-Phe, L-Phe-Gly, N-benzyloxycarbonyl-Gly-L-Phe, N-benzyloxycarbonyl-Gly-L-Phe-NH2, Gly-L-Phe-L-Phe, N-benzyloxycarbonyl-Glu-L-Tyr, benzoyl-L-Arg-NH2, L-Leu-Gly, Gly-L-Phe, Gly-L-Phe-NH2, hippuryl-L-Phe, B-chain of bovine insulin
Metals and ions: Ca2+ (absolute requirement for); Ca2+ (maximal concentration: 7 mM)
KM: 0.00025 mM for Factor X
Subunits: dimer (2 * 60000, Vipera russelli, SDS-PAGE in absence and presence of 2-mercaptoethanol)
Molecular weight: 60000 Da (2 * 60000, Vipera russelli, SDS-PAGE in absence and presence of 2-mercaptoethanol); 124000 Da (Vipera russelli, sedimentation equilibrium centrifugation)
pH optimum: 7.7
pH range: 6-7.7 (6.0: 25% of activity maximum, 7.7: activity maximum)
Temperature optimum: 37 °C (assay at)

Takeya, H.; Nishida, S.; Miyata, T.; Kawada, S.i.; Saisaka, Y.; Morita, T.; Iwanaga, S. Coagulation factor X activating enzyme from Russells viper venom (RVV-X). A novel metalloproteinase with disintegrin (platelet aggregation inhibitor)-like and C-type lectin-like domains (1992), J. Biol. Chem., 267, 14109-14117.
Organisms: Daboia russelii
Substrates and products: potently inhibits collagen-stimulated and ADP-stimulated platelet aggregation
Metals and ions: metalloproteinase
Inhibitors (-): Snake venom factor IX/factor X-binding protein (with a C-type lectin structure, inhibits factor X activation)
Post-translational modification: glycoprotein (the heavy chains contains 4 asparagine-linked oligosaccharides); glycoprotein (13% carbohydrate)
Subunits: dimer (1 * 59000 (heavy chain contains a zinc-binding endopeptidase domain and a disintegrin) + 1 * 18000-21000 (heterogeneous light chain), Vipera russelli, SDS-PAGE)
Molecular weight: 59000 Da (1 * 59000 (heavy chain contains a zinc-binding endopeptidase domain and a disintegrin) + 1 * 18000-21000 (heterogeneous light chain), Vipera russelli, SDS-PAGE); 79000 Da (Vipera russelli)

Lindquist, P.A.; Fujikawa, K.; Davie, E.W. Activation of bovine factor IX (Christmas factor) by factor XIa (activated plasma thromboplastin antecedent) and a protease from Russells viper venom (1978), J. Biol. Chem., 253, 1902-1909.
Organisms: Daboia russelii
Substrates and products: Factor IX + H2O -> Factor IXaalpha (cleavage of a single internal Arg-Val peptide bond which leads to the formation of factor IXaalpha, a protein with the same molecular weight as the precursor, factor IXaalpha is composed of two polypeptide chains held together by a disulfide bond(s), and these two chains have an NH2-terminal sequence of Tyr-Asn-Ser-Gly- and Val-Val-Gly-Gly-; product: a protein with the same molecular weight as the precursor, factor IXaalpha is composed of two polypeptide chains held together by a disulfide bond(s), and these two chains have an NH2-terminal sequence of Tyr-Asn-Ser-Gly- and Val-Val-Gly-Gly-)

Kawabata, S.; Iwanaga, S. Russellysin (2004), Handbook Of Proteolytic Enzymes(Barrett,A. J. ,Rawlings,N. D. ,Woessner,J. F. ,Eds. )Academic Press, 1, 683-684.
Organisms: Protobothrops mucrosquamatus
Substrates and products: coagulation factor IX + H2O -> ? (cleavage at the Arg-Xaa bond); coagulation factor X + H2O -> ? (cleavage at the Arg-Ile bond); no action on the B chain of insulin; o-aminobenzoyl-Gly-Phe-Arg-Leu-Leu-2,4-dinitroanilinoethylamide + H2O -> ?; protein C + H2O -> ? (cleavage at the Arg-Xaa bond)
Metals and ions: Ca2+ (essential for proteolytic activity); Zn2+ (essential for proteolytic activity)
Inhibitors (-): EDTA
Source tissue: venom
Molecular weight: 18000 Da (light chain); 21000 Da (light chain); 59000 Da (heavy chain, consists of metalloproteinase, disintegrin and cysteine-rich domains)
Application: medicine (russellysin is able to inhibit platelet aggregation but the RGD sequence is replaced by Arg-Asp-Glu in the corresponding region)
Names used: Russell`s viper venom coagulation factor X-activating enzyme; RVV-X

Chelyapov, N. Allosteric aptamers controlling a signal amplification cascade allow visual detection of molecules at picomolar concentrations (2006), Biochemistry, 45, 2461-2466.
Organisms: Daboia russelii
Natural substrates and products: the enzyme triggers the blood coagulation cascade, which results in an eye-visible phase transition, i.e. precipitation, of polystyrene microspheres bound to clotted fibrin, overview
Substrates and products: factor X + H2O -> factor Xa + propeptide of factor Xa
Metals and ions: Ca2+
Inhibitors (-): RNA132 (an allosteric RNA aptamer, secondary structure folding, overview, causes 87% inhibition of the enzyme in the RVV-X-SPZXa assay, using a chromogenic substrate for the activated factor X, releasing the chromophore, 4-nitroanilide acetate, the snake venom protease competes with the human or murine vascular endothelial growth factor, VEGF165, for binding to RNA132 and reverses the inhibitory activity of RNA132 on RVV-X and restores its enzymatic activity, the VEGF165 of zebrafish functions partially, mapping of binding sites, overview)
Specific activity: determination of enzyme activity in the RVV-X-SPZXa assay, using a chromogenic substrate for the activated factor X, releasing the chromophore, 4-nitroanilide acetate
Localisation: extracellular
Source tissue: commercial preparation; venom
pH optimum: 7.8 (assay at)
Names used: Russells viper venom factor X activator; RVV-X; snake venom protease

Takeda, S.; Igarashi, T.; Mori, H. Crystal structure of RVV-X: An example of evolutionary gain of specificity by ADAM proteinases (2007), FEBS Lett., 581, 5859-5864.
Organisms: Daboia russelii
Substrates and products: factor X + H2O -> factor Xa + propeptide of factor Xa (docking model for factor X, overview); Cys389 in the hyper-variable-region, residues 373-394, mediates the protein-protein interactions of the enzyme, Cys389 forms a disulfide bond with the C-terminal Cys133 of the enzyme's light-chain A
Metals and ions: metalloproteinase
Localisation: extracellular
Source tissue: commercial preparation; venom
Subunits: trimer (RVV-X is a heterotrimeric metalloproteinase with a mammalian ADAM-like heavy chain and two lectin-like light chains, it shows a hook-spanner-wrench-like architecture, in which the metalloproteinase/disintegrin region constitutes a hook, and the lectin-like domains constitute a handle)
Crystal structure: purified enzyme by the sitting drop vapor diffusion method, mixing of 0.001 ml of protein solution with 0.001 ml of reservoir solution, containing 0.1M calcium acetate, 0.1M sodium cacodylate, 10% PEG 8000, pH 6.5, supplemented with one fifth volume of 10% PEG 3350, and equilibration against 1 ml of reservoir solution at 20°C, one week, cryoprotection with 15% 2-methyl-2,4-pentanediol in reservoir solution, X-ray diffraction structure determination and analysis at 2.9 A resolution, modeling
Purification: further purification of the commercial venom enzyme by CM-resin chromatography in presence of N-[(2R)-2-(hydroxamidocarbonyllethyl)-4-methylpentanoyl]-L-tryptophan methylamide
Names used: Russells viper venom factor X activator; RVV-X

Kijkriengkraikul, N.; Nuchprayoon, I. Study of optimum condition for rapid preparation of thrombin using Russell's Viper venom factor X activator (2018), Open Biotechnol. J., 12, 95-103 .
Organisms: Daboia siamensis
Protein: Q7LZ61, LC1 (Q4PRD1), LC2 (Q4PRD2) (Q7LZ61: heavy chain. Q4PRD1: light chain 1. Q4PRD2: light chain 2)
Substrates and products: prothrombin + H2O -> thrombin + ?
Source tissue: venom
Post-translational modification: glycoprotein (containing 13% carbohydrate)
Molecular weight: 93000 Da
Application: medicine (thrombin is a common hemostatic drug used in surgical practice. Investigation of a method with the optimum conditions for rapid preparation of thrombin from cryoprecipitate-depleted plasma using RVV-X)
Names used: Russell's Viper venom factor X activator; RVV-X

Yee, K.T.; Pitts, M.; Tongyoo, P.; Rojnuckarin, P.; Wilkinson, M.C. Snake venom metalloproteinases and their peptide inhibitors from myanmar Russells viper venom (2016), Toxins, 9, E15 .
Organisms: Daboia siamensis
Protein: Q7LZ61, LC1 (Q4PRD1), LC2 (Q4PRD2) (Q7LZ61: heavy chain. Q4PRD1: light chain 1. Q4PRD2: light chain 2)
Substrates and products: casein + H2O -> ?; Gelatin + H2O -> ?
Inhibitors (-): pyroGlu-Arg-Trp (the synthetic tripeptide shows complete inhibition of the gelatinolytic activity of RVV-X at 5 mM); pyroGlu-Glu-Trp (the synthetic tripeptide shows complete inhibition of the gelatinolytic activity of RVV-X at 5 mM); pyroGlu-Lys-Trp (the synthetic tripeptide shows complete inhibition of the gelatinolytic activity of RVV-X at 5 mM)
Source tissue: venom
Names used: RVV-X